# CASP10
Type: protein
Organism: Homo sapiens
Identifier: Q92851
Protein name: Caspase-10

Curated causal relations that act on it:
FADD (FAS-associated death domain protein) up-regulates CASP10 by binding.
  Evidence (PMID 11717445; Homo sapiens): The death-effector domains ofcasp8and -10 bothinteractwith the death-effector domain offadd. Therefore, caspase-10 is recruited into the fas signaling complex and becomes activated like caspase-8